PRKDC (Homo sapiens): relations recorded in PhosphoSitePlus

PRKDC changes the state of CHEK2 [PMID 10744722, 10973490, 11025670, 11085506, 11096068, 11390408 and 201 more]; DCLRE1C [PMID 11955432, 15468306, 15723659, 16093244, 16600297, 16874298 and 8 more]; IRF3 [PMID 11867762, 12133833, 15210742, 16281057, 16306936, 18818105 and 6 more]; TP53 [PMID 1406679, 8327466, 9363941, 9733515, 9744860, 9843217 and 474 more].
PRKDC controls phosphorylation of AIRE [PMID 17997173, 27365398]; AKT1 [PMID 8978681, 9228007, 9445477, 9690513, 9722592, 10377409 and 1352 more]; ASF1A [PMID 20016786, 20068231, 24719451, 27251275, 29478807]; CASP2 [PMID 19203584, 28943433]; CDKN1B [PMID 17525332, 24719451, 25159151, 26829051, 27251275, 27611996 and 1 more]; CHEK2 [PMID 10744722, 10973490, 11025670, 11085506, 11096068, 11390408 and 201 more]; DCLRE1C [PMID 15468306, 15723659, 16600297, 16874298, 17242184, 19423708 and 5 more]; EGR1 [PMID 8662759, 34562454]; FH [PMID 26237645]; FUS [PMID 18620545, 22579282, 23833192, 28790177, 28942918, 29610493 and 2 more]; GOLPH3 [PMID 24485452]; H1-2 [PMID 20068231, 20860994, 21406692, 21983960, 22249259, 22496350 and 6 more]; H2AX [PMID 9488723, 10477747, 10734083, 12519769, 12607005, 12692309 and 248 more]; HNRNPU [PMID 18220336, 18452278, 18669648, 19276368, 19351595, 19415658 and 37 more]; HOXA11 [PMID 27239043]; HSP90AA1 [PMID 2507541, 27738310]; IGFBP3 [PMID 17108124, 23557743]; IKBKG [PMID 12657630, 17977820, 27251275, 27929056, 31932854]; IRF3 [PMID 11867762]; LIG4 [PMID 15194694]; MAPKAP1 [PMID 23186163, 23312004, 23911959, 27251275, 34982576]; MCC [PMID 20393185, 21779472, 23312004, 24719451, 25850435, 27251275]; MED1 [PMID 12356758, 16314496, 18452278, 21983960, 23850489, 25481872 and 2 more]; NABP2 [PMID 28448822]; NFKB1 [PMID 20966071].
PRKDC controls phosphorylation of NHEJ1 [PMID 18644470]; PARP1 [PMID 35460603]; PDX1 [PMID 16166097]; PELP1 [PMID 17525332, 19691289, 20068231, 20860994, 21406692, 21712546 and 10 more]; PNKP [PMID 17525332, 18077418, 20058876, 20164059, 20363803, 20686112 and 11 more]; PNPT1 [PMID 17525332, 22815474]; POLL [PMID 28109743]; POLR2A [PMID 10886368, 10958691, 10995388, 11425311, 12721286, 14517250 and 62 more]; POU2F1 [PMID 17213819]; POU5F1 [PMID 22474382, 23024368, 32409685, 33565603]; PPARGC1A [PMID 36696363]; PRKAG1 [PMID 31983282]; RAG2 [PMID 17562296]; RPA2 [PMID 9139719, 9295339, 14872059, 15060176, 16872911, 17035231 and 77 more]; SOX2 [PMID 19144917, 19664995, 20815410, 21406692, 21983960, 22474382 and 5 more]; SRF [PMID 8407951]; TDP1 [PMID 17478428, 19851285, 20009512, 27251275, 34181949]; TGM2 [PMID 34225780]; TOP1 [PMID 8060534, 18408216, 19651622, 20068231, 20164059, 20860994 and 18 more]; TP53 [PMID 1406679, 8327466, 9363941, 9733515, 9744860, 9843217 and 473 more]; TRIM28 [PMID 16862143, 16964243, 17525332, 17942393, 18452278, 18657500 and 42 more]; USF1 [PMID 23219531]; VCP [PMID 16140914, 17525332, 18077418, 21983960, 32521270, 34680224]; VIM [PMID 7983050, 14762106, 15766329, 16140754, 16565220, 16629900 and 86 more]; WRN [PMID 18452278, 18669648, 19690332, 20516064, 21406692, 21712546 and 11 more].
PRKDC controls phosphorylation of XPA [PMID 16540648, 17525332, 19586908, 23178497, 23186163, 30327428 and 2 more]; XRCC1 [PMID 16397295]; XRCC4 [PMID 12218164, 14599745, 15177042, 18452278, 18669648, 19690332 and 20 more]; XRCC5 [PMID 10026262, 15941674, 21712546, 24275569]; XRCC6 [PMID 9362500, 10026262, 15302935, 15941674, 18452278, 20068231 and 17 more]; YBX1 [PMID 25159151, 36475703, 37328464].
PRKDC has its phosphorylation controlled by ATM [PMID 12186630, 12231622, 12649176, 15302935, 15507430, 15677476 and 68 more]; ATR [PMID 12186630, 12231622, 12649176, 15507430, 15677476, 15758953 and 51 more]; AURKB [PMID 19369195, 21712546, 21983960, 22267324, 23186163, 23312004 and 2 more]; EGFR [PMID 12186630, 12231622, 15507430, 15677476, 15758953, 16565220 and 32 more]; PLK1 [PMID 15302935, 17158925, 18452278, 18669648, 18691976, 19369195 and 26 more].